UDP-N-acetyl-alpha-D-glucosamine biosynthesis in Burkholderia vietnamiensis (strain G4 / LMG 22486) (Burkholderia cepacia (strain R1808))

Class: Nucleotide-sugar biosynthesis

Sub-pathway: N-acetyl-alpha-D-glucosamine 1-phosphate from alpha-D-glucosamine 6-phosphate (route II)
Step 2 of 2: Bifunctional protein GlmU, gene glmU (Bcep1808_3069), UniProt A4JIF7, EC 2.7.7.23, 2.3.1.157
  alpha-D-glucosamine 1-phosphate + acetyl-CoA = N-acetyl-alpha-D-glucosamine 1-phosphate + CoA + H(+) [RHEA:13725]
  N-acetyl-alpha-D-glucosamine 1-phosphate + UTP + H(+) = UDP-N-acetyl-alpha-D-glucosamine + diphosphate [RHEA:13509]
  Cofactors: Mg(2+)
  Location: Cytoplasm
  Function: Catalyzes the last two sequential reactions in the de novo biosynthetic pathway for UDP-N-acetylglucosamine (UDP-GlcNAc). The C-terminal domain catalyzes the transfer of acetyl group from acetyl coenzyme A to glucosamine-1-phosphate (GlcN-1-P) to produce N-acetylglucosamine-1-phosphate (GlcNAc-1-P), which is converted into UDP-GlcNAc by the transfer of uridine 5-monophosphate (from uridine 5-triphosphate), a reaction catalyzed by the N-terminal domain.
  Evidence for the pathway: by sequence model

Sub-pathway: UDP-N-acetyl-alpha-D-glucosamine from N-acetyl-alpha-D-glucosamine 1-phosphate
Step 1 of 1: Bifunctional protein GlmU, gene glmU (Bcep1808_3069), UniProt A4JIF7, EC 2.7.7.23, 2.3.1.157
  alpha-D-glucosamine 1-phosphate + acetyl-CoA = N-acetyl-alpha-D-glucosamine 1-phosphate + CoA + H(+) [RHEA:13725]
  N-acetyl-alpha-D-glucosamine 1-phosphate + UTP + H(+) = UDP-N-acetyl-alpha-D-glucosamine + diphosphate [RHEA:13509]
  Cofactors: Mg(2+)
  Location: Cytoplasm
  Function: Catalyzes the last two sequential reactions in the de novo biosynthetic pathway for UDP-N-acetylglucosamine (UDP-GlcNAc). The C-terminal domain catalyzes the transfer of acetyl group from acetyl coenzyme A to glucosamine-1-phosphate (GlcN-1-P) to produce N-acetylglucosamine-1-phosphate (GlcNAc-1-P), which is converted into UDP-GlcNAc by the transfer of uridine 5-monophosphate (from uridine 5-triphosphate), a reaction catalyzed by the N-terminal domain.
  Evidence for the pathway: by sequence model
